Pathway: CTP biosynthesis via salvage pathway
Organism: Enterobacter sp. (strain 638)

Class: Pyrimidine metabolism

Sub-pathway: CTP from cytidine
Step 1 of 3: Uridine kinase, gene udk (Ent638_2680), UniProt A4WCB6, EC 2.7.1.48
  uridine + ATP = UMP + ADP + H(+) [RHEA:16825]
  cytidine + ATP = CMP + ADP + H(+) [RHEA:24674]
  Location: Cytoplasm
  Evidence for the pathway: by sequence model
